# marbostat-100
Type: synthetic organic

Targets:
- histone deacetylase 2 [HDAC2] (inhibitor, inhibition; pKi 6.1; human; PMID 29589441)
- histone deacetylase 6 [HDAC6] (inhibitor, inhibition, selective; pKi 9.1; human; PMID 29589441)
- histone deacetylase 8 [HDAC8] (inhibitor, inhibition; pKi 6.8; human; PMID 29589441)